Zinc (part 4 of 4)
Rattus norvegicus, Comparative Toxicogenomics Database, MeSH D015032

- [zinc chloride results in increased abundance of Zinc] inhibits the reaction [[sodium arsenite results in increased abundance of Arsenic] which results in decreased learning] (PMID 29233033)
- [[Taurine binds to Zinc] which co-treated with poly(N-vinylpyrrolidine)] results in decreased leukocyte migration involved in inflammatory response, in Liver (PMID 27501764)
- Quercetin inhibits the reaction [Zinc results in increased lipid biosynthetic process], in Adipocytes (PMID 1324726)
- Zinc results in increased lipid biosynthetic process, in Adipocytes (PMID 1324726)
- [Calcium co-treated with Zinc] affects the reaction [monoisoamyl-2,3-dimercaptosuccinate affects the reaction [sodium arsenite results in increased lipid catabolic process]], in Cerebral Cortex (PMID 24184500)
- [Calcium co-treated with Zinc] affects the reaction [monoisoamyl-2,3-dimercaptosuccinate affects the reaction [sodium arsenite results in increased lipid catabolic process]], in Cerebellum (PMID 24184500)
- [Calcium co-treated with Zinc] affects the reaction [monoisoamyl-2,3-dimercaptosuccinate affects the reaction [sodium arsenite results in increased lipid catabolic process]], in Hippocampus (PMID 24184500)
- [Calcium co-treated with Zinc] affects the reaction [sodium arsenite results in increased lipid catabolic process], in Cerebral Cortex (PMID 24184500)
- [Calcium co-treated with Zinc] affects the reaction [sodium arsenite results in increased lipid catabolic process], in Cerebellum (PMID 24184500)
- [Calcium co-treated with Zinc] affects the reaction [sodium arsenite results in increased lipid catabolic process], in Hippocampus (PMID 24184500)
- [Methionine co-treated with Thiamine co-treated with Niacinamide co-treated with alpha-Tocopherol co-treated with Zinc] inhibits the reaction [[Isoniazid co-treated with Rifampin co-treated with Ethambutol co-treated with Pyrazinamide] results in increased lipid catabolic process], in Testis (PMID 27919644)
- Zinc affects the reaction [sodium arsenite results in increased lipid catabolic process], in Cerebral Cortex (PMID 24184500)
- Zinc affects the reaction [sodium arsenite results in increased lipid catabolic process], in Cerebellum (PMID 24184500)
- Zinc affects the reaction [sodium arsenite results in increased lipid catabolic process], in Hippocampus (PMID 24184500)
- [Zinc co-treated with Selenium co-treated with Acetylcysteine] inhibits the reaction [dimethyl mercury results in increased lipid catabolic process], in Liver (PMID 20688495)
- [Zinc co-treated with Selenium co-treated with Acetylcysteine] inhibits the reaction [dimethyl mercury results in increased lipid catabolic process], in Kidney (PMID 20688495)
- [Zinc co-treated with Selenium co-treated with Acetylcysteine] inhibits the reaction [dimethyl mercury results in increased lipid catabolic process], in Brain (PMID 20688495)
- [Zinc co-treated with Vitamin E co-treated with Ascorbic Acid] inhibits the reaction [sodium arsenite results in increased lipid catabolic process], in Brain (PMID 23619517)
- Zinc deficiency results in increased lipid catabolic process, in Embryo, Mammalian, Cerebral Cortex (PMID 28086195)
- Zinc inhibits the reaction [Streptozocin results in increased lipid catabolic process], in Intestine, Small (PMID 31009641)
- [Selenium co-treated with Zinc] inhibits the reaction [[[Lead co-treated with Cadmium co-treated with Mercury co-treated with Arsenic] results in increased lipid oxidation] which results in increased abundance of Malondialdehyde], in Liver (PMID 37676925)
- [Taurine binds to Zinc] inhibits the reaction [Doxorubicin results in increased lipid oxidation], in Liver (PMID 26335259)
- [Taurine binds to Zinc] inhibits the reaction [[Doxorubicin results in increased lipid oxidation] which results in increased abundance of Malondialdehyde], in Liver (PMID 26335259)
- [Zinc co-treated with Iron co-treated with Calcium] inhibits the reaction [lead acetate results in increased lipid oxidation], in Heart (PMID 22534743)
- Zinc inhibits the reaction [[[Lead co-treated with Cadmium co-treated with Mercury co-treated with Arsenic] results in increased lipid oxidation] which results in increased abundance of Malondialdehyde], in Liver (PMID 37676925)
- Paraquat promotes the reaction [Zinc results in decreased locomotion involved in locomotory behavior] (PMID 32060784)
- [zinc chloride results in increased abundance of Zinc] inhibits the reaction [[sodium arsenite results in increased abundance of Arsenic] which results in decreased locomotion involved in locomotory behavior] (PMID 29233033)
- Zinc promotes the reaction [Paraquat results in decreased locomotion involved in locomotory behavior] (PMID 32060784)
- Zinc results in decreased locomotion involved in locomotory behavior (PMID 32060784)
- [Zinc Sulfate results in increased abundance of Zinc] inhibits the reaction [[Sodium Benzoate results in decreased luteinizing hormone secretion] which results in decreased secretion of LHB protein], in Serum (PMID 39106537)
- [Ascorbic Acid co-treated with Zinc] inhibits the reaction [Lead results in increased membrane lipid catabolic process], in Liver (PMID 20025841)
- [Buthionine Sulfoximine results in decreased abundance of Glutathione] promotes the reaction [Zinc results in increased membrane lipid catabolic process], in Substantia Nigra (PMID 11165868)
- Deferoxamine inhibits the reaction [Zinc results in increased membrane lipid catabolic process], in Brain (PMID 11165868)
- Glutathione inhibits the reaction [Zinc results in increased membrane lipid catabolic process], in Brain (PMID 11165868)
- Iron promotes the reaction [Zinc results in increased membrane lipid catabolic process], in Substantia Nigra (PMID 11165868)
- Melatonin inhibits the reaction [Zinc results in increased membrane lipid catabolic process], in Brain (PMID 11165868)
- S-Nitroso-N-Acetylpenicillamine inhibits the reaction [Zinc results in increased membrane lipid catabolic process], in Brain (PMID 11165868)
- Zinc inhibits the reaction [Lead results in increased membrane lipid catabolic process], in Liver (PMID 20025841)
- Zinc inhibits the reaction [[Streptozocin results in increased membrane lipid catabolic process] which results in increased abundance of Malondialdehyde], in Liver (PMID 27609014)
- Zinc results in increased membrane lipid catabolic process, in Brain (PMID 11165868)
- Zinc results in increased membrane lipid catabolic process, in Substantia Nigra (PMID 11165868)
- [Zinc co-treated with Copper co-treated with Manganese co-treated with Potassium Dichromate co-treated with Nickel co-treated with Cadmium co-treated with Lead co-treated with Mercury] affects memory (PMID 30090589)
- [lead acetate results in decreased metal ion homeostasis] which results in decreased abundance of Zinc, in Cerebral Cortex (PMID 29452138)
- [lead acetate results in decreased metal ion homeostasis] which results in decreased abundance of Zinc, in Blood (PMID 29452138)
- [sodium arsenite results in decreased metal ion homeostasis] which results in increased abundance of Zinc, in Spleen (PMID 28007638)
- Paraquat promotes the reaction [Zinc results in increased microglial cell activation], in Neostriatum (PMID 32060784)
- Paraquat promotes the reaction [[Zinc results in increased microglial cell activation] which results in increased expression of AIF1 protein], in Neostriatum (PMID 32060784)
- Zinc promotes the reaction [Paraquat results in increased microglial cell activation], in Neostriatum (PMID 32060784)
- Zinc promotes the reaction [[Paraquat results in increased microglial cell activation] which results in increased expression of AIF1 protein], in Neostriatum (PMID 32060784)
- Zinc results in increased microglial cell activation, in Neostriatum (PMID 32060784)
- [Zinc results in increased microglial cell activation] which results in increased expression of AIF1 protein, in Neostriatum (PMID 32060784)
- Zinc inhibits the reaction [Streptozocin results in decreased microvillus organization], in Jejunum (PMID 31009641)
- [Zinc co-treated with Iron co-treated with Calcium] inhibits the reaction [lead acetate results in decreased mitochondrial electron transport, succinate to ubiquinone], in Heart (PMID 22534743)
- [Zinc co-treated with Copper co-treated with Manganese co-treated with Potassium Dichromate co-treated with Nickel co-treated with Cadmium co-treated with Lead co-treated with Mercury] affects monoatomic ion homeostasis, in Serum (PMID 30090589)
- [[Zinc co-treated with Copper co-treated with Manganese co-treated with Potassium Dichromate co-treated with Nickel co-treated with Cadmium co-treated with Lead co-treated with Mercury] affects monoatomic ion homeostasis] which affects the abundance of Chlorides, in Serum (PMID 30090589)
- [[Zinc co-treated with Copper co-treated with Manganese co-treated with Potassium Dichromate co-treated with Nickel co-treated with Cadmium co-treated with Lead co-treated with Mercury] affects monoatomic ion homeostasis] which affects the abundance of Sodium, in Serum (PMID 30090589)
- [[Zinc co-treated with Copper co-treated with Manganese co-treated with Potassium Dichromate co-treated with Nickel co-treated with Cadmium co-treated with Lead co-treated with Mercury] affects monoatomic ion homeostasis] which results in decreased abundance of Calcium, in Serum (PMID 30090589)
- [[Zinc co-treated with Copper co-treated with Manganese co-treated with Potassium Dichromate co-treated with Nickel co-treated with Cadmium co-treated with Lead co-treated with Mercury] affects monoatomic ion homeostasis] which results in decreased abundance of Iron, in Serum (PMID 30090589)
- [[Zinc co-treated with Copper co-treated with Manganese co-treated with Potassium Dichromate co-treated with Nickel co-treated with Cadmium co-treated with Lead co-treated with Mercury] affects monoatomic ion homeostasis] which results in increased abundance of Phosphorus, in Serum (PMID 30090589)
- Zinc inhibits the reaction [[Streptozocin affects monounsaturated fatty acid biosynthetic process] which results in decreased abundance of Oleic Acid], in Intestines (PMID 31009641)
- Zinc inhibits the reaction [[Streptozocin affects monounsaturated fatty acid biosynthetic process] which results in decreased abundance of palmitoleic acid], in Intestines (PMID 31009641)
- [Zinc Sulfate results in increased abundance of Zinc] inhibits the reaction [[Streptozocin affects N-acetylneuraminate metabolic process] which results in increased abundance of N-Acetylneuraminic Acid], in Liver (PMID 32864810)
- [Zinc Sulfate results in increased abundance of Zinc] inhibits the reaction [[Sodium Benzoate results in increased negative regulation of catalase activity] which results in decreased activity of CAT protein], in Testis (PMID 39106537)
- Zinc inhibits the reaction [Diethylhexyl Phthalate results in increased negative regulation of cell population proliferation], in Brain (PMID 35841924)
- [Zinc co-treated with Selenium] inhibits the reaction [Streptozocin results in increased negative regulation of feeding behavior] (PMID 32233808)
- Zinc inhibits the reaction [[efavirenz co-treated with Lamivudine co-treated with Tenofovir] results in increased negative regulation of glycogen (starch) synthase activity], in Liver (PMID 36309141)
- Zinc inhibits the reaction [Streptozocin results in increased negative regulation of microvillus length], in Jejunum (PMID 31009641)
- [Methionine co-treated with Thiamine co-treated with Niacinamide co-treated with alpha-Tocopherol co-treated with Zinc] inhibits the reaction [[Isoniazid co-treated with Rifampin co-treated with Ethambutol co-treated with Pyrazinamide] results in decreased negative regulation of mitotic cell cycle], in Testis, Spermatogonia (PMID 27919644)
- [Zinc binds to Curcumin] inhibits the reaction [Acetic Acid affects negative regulation of superoxide dismutase activity], in Gastric Mucosa (PMID 23933360)
- [Zinc Sulfate results in increased abundance of Zinc] inhibits the reaction [Sodium Benzoate results in increased negative regulation of superoxide dismutase activity], in Testis (PMID 39106537)
- Zinc results in increased neuron death, in Cerebral Cortex, Neurons, Cells, Cultured (PMID 25461191)
- [Selenium co-treated with Zinc] inhibits the reaction [[[Lead co-treated with Cadmium co-treated with Mercury co-treated with Arsenic] affects nitric oxide metabolic process] which results in increased abundance of Nitric Oxide], in Liver (PMID 37676925)
- Zinc inhibits the reaction [[[Lead co-treated with Cadmium co-treated with Mercury co-treated with Arsenic] affects nitric oxide metabolic process] which results in increased abundance of Nitric Oxide], in Liver (PMID 37676925)
- Zinc inhibits the reaction [Streptozocin results in increased palmitic acid biosynthetic process], in Intestines (PMID 31009641)
- Zinc inhibits the reaction [Streptozocin results in increased phospholipid biosynthetic process], in Intestine, Small (PMID 31009641)
- [Taurine binds to Zinc] inhibits the reaction [Doxorubicin results in increased positive regulation of apoptotic process], in Myocytes, Cardiac (PMID 26335259)
- [[Taurine binds to Zinc] which co-treated with poly(N-vinylpyrrolidine)] results in decreased positive regulation of apoptotic process, in Liver (PMID 27501764)
- Zinc inhibits the reaction [Streptozocin results in increased positive regulation of apoptotic process], in Liver (PMID 27609014)
- [Taurine binds to Zinc] inhibits the reaction [Doxorubicin results in increased positive regulation of cellular extravasation], in Liver, Lymphocytes (PMID 26335259)
- [Zinc co-treated with Iron co-treated with Calcium] inhibits the reaction [lead acetate results in decreased positive regulation of glutathione peroxidase activity], in Heart (PMID 22534743)
- [Taurine binds to Zinc] inhibits the reaction [Doxorubicin results in increased positive regulation of necrotic cell death], in Hepatocytes (PMID 26335259)
- Zinc results in increased positive regulation of reactive oxygen species biosynthetic process, in Liver (PMID 26967026)
- [Taurine binds to Zinc] inhibits the reaction [Doxorubicin results in decreased positive regulation of superoxide dismutase activity], in Liver (PMID 26335259)
- [Zinc Sulfate results in increased abundance of Zinc] inhibits the reaction [[Sodium Benzoate results in increased prolactin secretion] which results in increased secretion of PRL protein], in Serum (PMID 39106537)
- Paraquat promotes the reaction [[Zinc affects protein import into nucleus] which results in increased import of RELA protein], in Neostriatum (PMID 32060784)
- Zinc affects protein import into nucleus, in Neostriatum (PMID 32060784)
- [Zinc affects protein import into nucleus] which results in increased import of RELA protein, in Neostriatum (PMID 32060784)
- Zinc promotes the reaction [[Paraquat affects protein import into nucleus] which results in increased import of RELA protein], in Neostriatum (PMID 32060784)
- Paraquat promotes the reaction [[Zinc results in increased protein modification process] which results in increased abundance of 4-hydroxy-2-nonenal], in Neostriatum (PMID 32060784)
- Zinc promotes the reaction [[Paraquat results in increased protein modification process] which results in increased abundance of 4-hydroxy-2-nonenal], in Neostriatum (PMID 32060784)
- Zinc results in increased protein modification process, in Neostriatum (PMID 32060784)
- [Zinc results in increased protein modification process] which results in increased abundance of 4-hydroxy-2-nonenal, in Neostriatum (PMID 32060784)
- Zinc inhibits the reaction [Streptozocin results in increased protein oxidation], in Intestine, Small (PMID 31009641)
- [Zinc Sulfate results in increased abundance of Zinc] inhibits the reaction [Streptozocin results in increased protein oxidation], in Liver (PMID 32864810)
- [Zinc Sulfate results in increased abundance of Zinc] inhibits the reaction [Streptozocin results in decreased P-type sodium:potassium-exchanging transporter activity], in Liver (PMID 32864810)
- Zinc inhibits the reaction [Streptozocin results in increased reactive oxygen species biosynthetic process], in Intestine, Small (PMID 31009641)
- Acetylcysteine inhibits the reaction [Zinc results in decreased regulation of mitochondrial membrane potential], in Astrocytes, Cells, Cultured (PMID 11880902)
- Glutathione inhibits the reaction [Zinc results in decreased regulation of mitochondrial membrane potential], in Astrocytes, Cells, Cultured (PMID 11880902)
- Zinc results in decreased regulation of mitochondrial membrane potential, in Astrocytes, Cells, Cultured (PMID 11880902)
- [Diethylhexyl Phthalate co-treated with Zinc deficiency] affects regulation of steroid metabolic process, in Plasma (PMID 28115639)
- Paraquat promotes the reaction [Zinc results in increased release of cytochrome c from mitochondria], in Neostriatum, Mitochondria (PMID 32060784)
- Zinc promotes the reaction [Paraquat results in increased release of cytochrome c from mitochondria], in Neostriatum, Mitochondria (PMID 32060784)
- Zinc results in increased release of cytochrome c from mitochondria, in Neostriatum, Mitochondria (PMID 32060784)
- [Ascorbic Acid co-treated with Zinc] inhibits the reaction [Lead results in increased response to oxidative stress], in Liver (PMID 20025841)
- Iron promotes the reaction [Zinc results in increased response to oxidative stress], in Substantia Nigra (PMID 11165868)
- [Zinc binds to Curcumin] inhibits the reaction [Acetic Acid results in increased response to oxidative stress], in Gastric Mucosa (PMID 23933360)
- Zinc inhibits the reaction [[efavirenz co-treated with Lamivudine co-treated with Tenofovir] affects response to oxidative stress], in Plasma (PMID 36309141)
- Zinc inhibits the reaction [[efavirenz co-treated with Lamivudine co-treated with Tenofovir] affects response to oxidative stress], in Liver (PMID 36309141)
- Zinc inhibits the reaction [Lead results in increased response to oxidative stress], in Liver (PMID 20025841)
- Zinc results in increased response to oxidative stress, in Substantia Nigra (PMID 11165868)
- Zinc results in increased response to oxidative stress, in Astrocytes, Cells, Cultured (PMID 11880902)
- [Zinc co-treated with Selenium] inhibits the reaction [Streptozocin affects seminiferous tubule development], in Epididymis (PMID 32233808)
- [Zinc Sulfate results in increased abundance of Zinc] inhibits the reaction [Sodium Benzoate results in decreased short-term memory] (PMID 36265761)
- [Methionine co-treated with Thiamine co-treated with Niacinamide co-treated with alpha-Tocopherol co-treated with Zinc] inhibits the reaction [[Isoniazid co-treated with Rifampin co-treated with Ethambutol co-treated with Pyrazinamide] results in decreased spermatogenesis], in Testis, Spermatocytes (PMID 27919644)
- [Zinc co-treated with Selenium] inhibits the reaction [Streptozocin results in decreased spermatogenesis], in Epididymis (PMID 32233808)
- [Zinc Sulfate results in increased abundance of Zinc] inhibits the reaction [Sodium Benzoate results in decreased spermatogenesis], in Testis, Spermatozoa (PMID 39106537)
- [Aluminum co-treated with Lead co-treated with Mercury co-treated with Manganese co-treated with Selenium co-treated with Zinc] results in decreased superoxide dismutase activity, in Cerebellum (PMID 37415728)
- [Methionine co-treated with Thiamine co-treated with Niacinamide co-treated with alpha-Tocopherol co-treated with Zinc] inhibits the reaction [[Isoniazid co-treated with Rifampin co-treated with Ethambutol co-treated with Pyrazinamide] results in decreased superoxide dismutase activity], in Testis (PMID 27919644)
- Paraquat promotes the reaction [Zinc results in increased superoxide dismutase activity], in Neostriatum (PMID 32060784)
- Zinc inhibits the reaction [Streptozocin results in increased superoxide dismutase activity], in Intestine, Small (PMID 31009641)
- Zinc promotes the reaction [Paraquat results in increased superoxide dismutase activity], in Neostriatum (PMID 32060784)
- Zinc results in increased superoxide dismutase activity, in Neostriatum (PMID 32060784)
- [Zinc Sulfate results in increased abundance of Zinc] inhibits the reaction [Streptozocin results in decreased superoxide dismutase activity], in Liver (PMID 32864810)
- [Zinc Sulfate results in increased abundance of Zinc] which results in decreased superoxide dismutase activity, in Liver (PMID 32864810)
- [Zinc Sulfate results in increased abundance of Zinc] inhibits the reaction [[Sodium Benzoate results in decreased testosterone secretion] which results in decreased secretion of Testosterone], in Serum (PMID 39106537)
- [Zinc co-treated with Copper co-treated with Manganese co-treated with Potassium Dichromate co-treated with Nickel co-treated with Cadmium co-treated with Lead co-treated with Mercury] affects thyroid hormone metabolic process, in Serum (PMID 30090589)
- [[Zinc co-treated with Copper co-treated with Manganese co-treated with Potassium Dichromate co-treated with Nickel co-treated with Cadmium co-treated with Lead co-treated with Mercury] affects thyroid hormone metabolic process] which results in increased abundance of Thyroxine, in Serum (PMID 30090589)
- Zinc inhibits the reaction [[[efavirenz co-treated with Lamivudine co-treated with Tenofovir] affects triglyceride homeostasis] which results in increased abundance of Triglycerides], in Plasma (PMID 36309141)
- Zinc inhibits the reaction [[[efavirenz co-treated with Lamivudine co-treated with Tenofovir] affects triglyceride homeostasis] which results in increased abundance of Triglycerides], in Liver (PMID 36309141)
- Zinc inhibits the reaction [[Streptozocin affects unsaturated fatty acid biosynthetic process] which results in decreased abundance of Arachidonic Acid], in Intestines (PMID 31009641)
- Zinc inhibits the reaction [[Streptozocin affects unsaturated fatty acid biosynthetic process] which results in decreased abundance of Linoleic Acid], in Intestines (PMID 31009641)
- Zinc inhibits the reaction [[efavirenz co-treated with Lamivudine co-treated with Tenofovir] results in increased xanthine oxidase activity], in Plasma (PMID 36309141)
- Zinc inhibits the reaction [[efavirenz co-treated with Lamivudine co-treated with Tenofovir] results in increased xanthine oxidase activity], in Liver (PMID 36309141)
- [1,2-Dimethylhydrazine affects zinc ion homeostasis] which results in decreased abundance of Zinc, in Intestine, Large (PMID 28169244)
- 1-naphthylacetylspermine inhibits the reaction [[alpha-Amino-3-hydroxy-5-methyl-4-isoxazolepropionic Acid affects zinc ion homeostasis] which results in increased abundance of Zinc], in Pars Compacta (PMID 36775207)
- [3,4,5,3',4'-pentachlorobiphenyl results in decreased zinc ion homeostasis] which results in decreased abundance of Zinc, in Liver (PMID 26967026)
- 6-Cyano-7-nitroquinoxaline-2,3-dione inhibits the reaction [[Hydrogen Peroxide results in decreased zinc ion homeostasis] which results in increased abundance of Zinc], in Pars Compacta (PMID 34958835)
- 6-Cyano-7-nitroquinoxaline-2,3-dione inhibits the reaction [[Oxidopamine results in decreased zinc ion homeostasis] which results in increased abundance of Zinc], in Pars Compacta (PMID 34958835)
- [alpha-Amino-3-hydroxy-5-methyl-4-isoxazolepropionic Acid affects zinc ion homeostasis] which results in increased abundance of Zinc, in Pars Compacta (PMID 36775207)
- [bisphenol A affects zinc ion homeostasis] which results in decreased abundance of Zinc, in Lung (PMID 33645299)
- [bisphenol A affects zinc ion homeostasis] which results in decreased abundance of Zinc, in Liver (PMID 32394729)
- [cadmium acetate results in decreased zinc ion homeostasis] which results in increased abundance of Zinc, in Liver (PMID 21360559)
- [Cisplatin results in decreased zinc ion homeostasis] which results in decreased abundance of Zinc, in Kidney (PMID 25382014)
- coenzyme Q10 inhibits the reaction [[Cisplatin results in decreased zinc ion homeostasis] which results in decreased abundance of Zinc], in Kidney (PMID 25382014)
- Edetic Acid inhibits the reaction [[alpha-Amino-3-hydroxy-5-methyl-4-isoxazolepropionic Acid affects zinc ion homeostasis] which results in increased abundance of Zinc], in Pars Compacta (PMID 36775207)
- [epigallocatechin gallate co-treated with coenzyme Q10] inhibits the reaction [[Cisplatin results in decreased zinc ion homeostasis] which results in decreased abundance of Zinc], in Kidney (PMID 25382014)
- epigallocatechin gallate inhibits the reaction [[Cisplatin results in decreased zinc ion homeostasis] which results in decreased abundance of Zinc], in Kidney (PMID 25382014)
- [Hydrogen Peroxide results in decreased zinc ion homeostasis] which results in increased abundance of Zinc, in Pars Compacta (PMID 34958835)
- [[lead acetate results in increased abundance of Lead] which affects zinc ion homeostasis] which results in increased abundance of Zinc, in Brain (PMID 35398025)
- [Oxidopamine results in decreased zinc ion homeostasis] which results in increased abundance of Zinc, in Pars Compacta (PMID 34958835)
- [Streptozocin affects zinc ion homeostasis] which results in decreased abundance of Zinc, in Serum (PMID 32233808)
- [[Taurine binds to Zinc] which co-treated with poly(N-vinylpyrrolidine)] results in increased zinc ion homeostasis, in Serum (PMID 27501764)
- [[[Taurine binds to Zinc] which co-treated with poly(N-vinylpyrrolidine)] results in increased zinc ion homeostasis] which results in increased abundance of Zinc, in Serum (PMID 27501764)
- [[Taurine co-treated with Zinc Acetate] results in increased zinc ion homeostasis] which results in increased abundance of Zinc, in Serum (PMID 27501764)
- [Zinc co-treated with Selenium] inhibits the reaction [[Streptozocin affects zinc ion homeostasis] which results in decreased abundance of Zinc], in Serum (PMID 32233808)
- [Zinc Oxide results in decreased zinc ion homeostasis] which results in increased abundance of Zinc, in Trachea, Epithelial Cells (PMID 32951350)
- [Dexamethasone results in increased zinc ion transmembrane transport] which results in increased export of Zinc, in Choroid Plexus, Epithelial Cells, Cell Line, Transformed (PMID 24311739)
- [lead acetate results in increased zinc ion transmembrane transport] which results in increased export of Zinc, in Choroid Plexus, Epithelial Cells, Cell Line, Transformed (PMID 24311739)
- [tetrabromobisphenol A results in increased zinc ion transmembrane transport] which results in increased export of Zinc, in Cerebellar Cortex, Neurons, Cells, Cultured (PMID 28919410)
